Organism: Pseudomonas aeruginosa PAO1
Source: PAMDB

Proteins:
L-lactate dehydrogenase (lldA, PA2382); Glucokinase (glk, PA3193); Glucose-6-phosphate isomerase (pgi, PA4732); fructose-1,6-bisphosphate aldolase Fructose-1,6-bisphosphate triosephosphate-lyase (fda, PA0555); probable aldolase (PA3430); probable aldolase 4-hydroxy-2-oxoglutarate aldolase; 2-keto-3-deoxy-6-phosphogluconate aldolase (PA3131); probable aldolase (PA2843); Triosephosphate isomerase (tpiA, PA4748); probable glyceraldehyde-3-phosphate dehydrogenase triosephosphate dehydrogenase (PA2323); Glyceraldehyde-3-phosphate dehydrogenase A (gapA, PA3195); probable glyceraldehyde-3-phosphate dehydrogenase (PA3001); Phosphoglycerate kinase (pgk, PA0552); Enolase (eno, PA3635); enolase-phosphatase E-1 (masA, PA1685); Pyruvate kinase II (pykA, PA4329); Pyruvate kinase I (pykF, PA1498); Phosphoglucomutase (pgm, PA5131)

Metabolites:
2,3-diphospho-D-glycerate; 2-phospho-D-glycerate; phosphoenolpyruvate; H2O; 3-phospho-D-glycerate; phosphate; 1,3-bisphospho-D-glycerate; dihydroxyacetone+phosphate; D-glyceraldehyde+3-phosphate; fructose+1,6-bisphosphate; beta-D-fructofuranose+6-phosphate; ATP; beta-D-glucose; beta-D-glucose+6-phosphate; ADP; NAD+; (S)-lactate; pyruvate; NADH; H+

Pathway: homolactic fermentation (ANAEROFRUCAT-PWY)